Disturbed lipid and amino acid metabolisms in COVID-19 patients
Disturbed lipid and amino acid metabolisms in COVID-19 patients. Mojgan Masoodi, et al. J Mol Med (Berl). 2022;100(4):555-568. PMC8783191, F3

Plasma levels of glutamate and metabolites in COVID-19 patients. Plasma levels of amino acids, proteolysis markers and amino acid synthesis substrates were analyzed in COVID-19 patients with low (< 15 pg/mL, light blue dots) and high (> 15 pg/mL, dark blue dots) IL-6 levels and control patients (grey dots) by targeted metabolomics. Data are expressed in µmol/L. Glutamine and its metabolites were identified as the pathway most downregulated in SARS-CoV-2 infection. *p < 0.05; **p < 0.01; ***p < 0.001 compared to control group
